DUMP biosynthesis in Geobacter sulfurreducens (strain ATCC 51573 / DSM 12127 / PCA)

Class: Pyrimidine metabolism

Sub-pathway: dUMP from dCTP (dUTP route)
Step 2 of 2: Deoxyuridine 5'-triphosphate nucleotidohydrolase, gene dut (GSU1595), UniProt P61908, EC 3.6.1.23
  dUTP + H2O = dUMP + diphosphate + H(+) [RHEA:10248]
  Cofactors: Mg(2+)
  Function: This enzyme is involved in nucleotide metabolism: it produces dUMP, the immediate precursor of thymidine nucleotides and it decreases the intracellular concentration of dUTP so that uracil cannot be incorporated into DNA.
  Evidence for the pathway: by sequence model
